demethylmenaquinol-4 biosynthesis (MetaCyc pathway)

1 reaction in ModelSEED biochemistry, ordered through shared intermediates.

1. H+ + Geranylgeranyl diphosphate + 1-4-Dihydroxy-2-naphthoate => CO2 + PPi + DMKH2-4
  unnamed reaction, rxn48456

Classes: Demethylmenaquinol-6 Biosynthesis; Demethylmenaquinol Biosynthesis; Quinol and Quinone Biosynthesis; Cofactor, Prosthetic Group, Electron Carrier, and Vitamin Biosynthesis